9-methylthiononanonitrile oxide (cpd23404) in ModelSEED biochemistry

formula C10H21NO2S, charge 0, mass 201.0; SMILES CSCCCCCCCCC[N+](=O)[O-]; InChIKey GVCLNXJGDDHQFD-UHFFFAOYSA-N

Synonyms: 1-(methylsulfanyl)-9-aci-nitrononane; 9-(methylsulfanyl)nonan-1-ylideneazinate

MetaCyc CPD-12404

Formed in:
- O2 + 9-Methylthiononanaldoxime + Reduced flavin <=> H2O + H+ + Flavin + 9-methylthiononanonitrile oxide (rxn40952)
Consumed in:
- NADPH + H+ + 9-methylthiononanonitrile oxide => H2O + NADP + 9-Methylthiononanaldoxime (rxn21806)
- GSH + 9-methylthiononanonitrile oxide => H2O + 9-methylthiononylhydroximoyl-glutathione (rxn21816)